MNXR133736: reaction in the MetaNetX namespace

Reaction: 2-oxoglutarate + ferricyanide + H2O = CO2 + succinate + ferrocyanide
Not balanced or not checked.
Compounds:
- 2-oxoglutarate (MNXM1368744; chebi:16810), C5H4O5, charge -2, SMILES O=C([O-])CCC(=O)C(=O)[O-]
- ferricyanide (MNXM729731; chebi:5020), C6FeN6, charge -3, SMILES N#C[Fe-3](C#N)(C#N)(C#N)(C#N)C#N
- H2O (WATER; mnx:WATER), H2O, charge 0, SMILES [H]O[H]
- CO2 (MNXM13; chebi:16526), CO2, charge 0, SMILES O=C=O
- succinate (MNXM25; chebi:30031), C4H4O4, charge -2, SMILES O=C([O-])CCC(=O)[O-]
- ferrocyanide (MNXM729733; chebi:5032), C6FeN6, charge -4, SMILES N#C[Fe-4](C#N)(C#N)(C#N)(C#N)C#N
EC numbers: 1.2.4.2 (oxoglutarate dehydrogenase (succinyl-transferring)); 1.8.1.4 (dihydrolipoyl dehydrogenase); 2.3.1.61 (dihydrolipoyllysine-residue succinyltransferase); 4.1.1.71 (2-oxoglutarate decarboxylase)

The same reaction in each source database:
- SABIO-RK 8165: H2O + 2-Oxoglutarate + Hexacyanoferrate(III) = CO2 + Succinate + Hexacyanoferrate(II)
